Organism: Neisseria meningitidis serogroup C (strain 053442)

Sub-pathway: (S)-tetrahydrodipicolinate from L-aspartate
Step 3 of 4: 4-hydroxy-tetrahydrodipicolinate synthase, gene dapA (NMCC_0872), UniProt A9M4C8, EC 4.3.3.7
  L-aspartate 4-semialdehyde + pyruvate = (2S,4S)-4-hydroxy-2,3,4,5-tetrahydrodipicolinate + H2O + H(+) [RHEA:34171]
  Location: Cytoplasm
  Function: Catalyzes the condensation of (S)-aspartate-beta-semialdehyde [(S)-ASA] and pyruvate to 4-hydroxy-tetrahydrodipicolinate (HTPA).
  Evidence for the pathway: by sequence model
Step 4 of 4: 4-hydroxy-tetrahydrodipicolinate reductase, gene dapB (NMCC_1945), UniProt A9M3H7, EC 1.17.1.8
  (S)-2,3,4,5-tetrahydrodipicolinate + NAD(+) + H2O = (2S,4S)-4-hydroxy-2,3,4,5-tetrahydrodipicolinate + NADH + H(+) [RHEA:35323]
  (S)-2,3,4,5-tetrahydrodipicolinate + NADP(+) + H2O = (2S,4S)-4-hydroxy-2,3,4,5-tetrahydrodipicolinate + NADPH + H(+) [RHEA:35331]
  Location: Cytoplasm
  Evidence for the pathway: by sequence model

Sub-pathway: LL-2,6-diaminopimelate from (S)-tetrahydrodipicolinate (succinylase route)
Step 1 of 3: 2,3,4,5-tetrahydropyridine-2,6-dicarboxylate N-succinyltransferase, gene dapD (NMCC_1808), UniProt A9M2Y6, EC 2.3.1.117
  (S)-2,3,4,5-tetrahydrodipicolinate + succinyl-CoA + H2O = (S)-2-succinylamino-6-oxoheptanedioate + CoA [RHEA:17325]
  Location: Cytoplasm
  Evidence for the pathway: by sequence model
Step 3 of 3: Succinyl-diaminopimelate desuccinylase, gene dapE (NMCC_1438), UniProt A9M0W6, EC 3.5.1.18
  N-succinyl-(2S,6S)-2,6-diaminopimelate + H2O = (2S,6S)-2,6-diaminopimelate + succinate [RHEA:22608]
  Cofactors: Zn(2+), Co(2+)
  Evidence for the pathway: by sequence model

Pathway: L-lysine biosynthesis via DAP pathway (amino-acid biosynthesis) in Neisseria meningitidis serogroup C (strain 053442).
